Operon: psiE
Organism: Escherichia coli K-12 MG1655
Source: RegulonDB 14.5
Location: 4240325-4240735, forward strand
Promoter sequences: the transcription start is the capital letter

Genes in order:
1. psiE (b4030): putative phosphate starvation-inducible protein PsiE

Transcription units:
- psiE, from promoter psiEp (sigma70), start -25 from psiE, sequence tgaacaaaacatacacaaaaaatatagatctccgtcacatttttgcgttatacaggaagcTcgccactgtgaaggaggtac; activated by PhoB-phosphorylated; repressed by CRP-cyclic-AMP. Unrated evidence.
